# NDUFV1
Type: protein
Organism: Homo sapiens
Identifier: P49821
Protein name: NADH dehydrogenase [ubiquinone] flavoprotein 1, mitochondrial

Curated causal relations that act on it:
- STOML2 (Stomatin-like protein 2, mitochondrial) up-regulates the activity of NDUFV1 (indirect).
  Evidence (PMID 20359165; Homo sapiens, T-lymphocyte): We found that SLP-2hi cells had significantly higher activities of NADH dehydrogenase and succinate dehydrogenase (P < 0.05), complexes I and II of the electron transport chain.
- CDK1 (Cyclin-dependent kinase 1) up-regulates the activity of NDUFV1 by phosphorylation at Thr383 (HESCGQCtPCREGVD).
  Evidence (PMID 24746669): Here, we show that a fraction of cyclin B1/Cdk1 proteins localizes to the matrix of mitochondria and phosphorylates a cluster of mitochondrial proteins, including the complex I (CI) subunits in the respiratory chain. Cyclin B1/Cdk1-mediated CI phosphorylation enhances CI activity, whereas deficiency of such phosphorylation in each of the relevant CI subunits results in impairment of CI function. These results were confirmed by generating phosphorylation defective forms of the five CI subunits through substitutions of S/T residues with Alanine (A) on either Cdk1 optimal or minimal consensus motifs (T383 on NDUFV1, S105 on NDUFV3, S364 on NDUFS2, S55/S29/T5 on NDUFB6, and T142/T120 on NDUFA12). The mutation of Cdk1 consensus motifs severely diminished their phosphorylation
- CyclinB/CDK1 (complex: CDK1, CCNB1) up-regulates the activity of NDUFV1 by phosphorylation at Thr383 (HESCGQCtPCREGVD).
  Evidence (PMID 24746669): Here, we show that a fraction of cyclin B1/Cdk1 proteins localizes to the matrix of mitochondria and phosphorylates a cluster of mitochondrial proteins, including the complex I (CI) subunits in the respiratory chain. Cyclin B1/Cdk1-mediated CI phosphorylation enhances CI activity, whereas deficiency of such phosphorylation in each of the relevant CI subunits results in impairment of CI function. These results were confirmed by generating phosphorylation defective forms of the five CI subunits through substitutions of S/T residues with Alanine (A) on either Cdk1 optimal or minimal consensus motifs (T383 on NDUFV1, S105 on NDUFV3, S364 on NDUFS2, S55/S29/T5 on NDUFB6, and T142/T120 on NDUFA12). The mutation of Cdk1 consensus motifs severely diminished their phosphorylation
- SP1 (Transcription factor Sp1) increases the expression of NDUFV1 by transcriptional regulation (indirect).
  Evidence (PMID 17786189; Homo sapiens, neuroblastoma cell): Sp1 role in the regulation of complex I subunits, was demonstrated by the ability of the Sp1/DNA binding inhibitor, mithramycin, to inhibit the transcription of NDUFV1 and NDUFV2, in neuroblastoma cells. In addition, Sp1 activated NDUFV2 promoter by binding to its three GC-boxes. Both activation and binding were inhibited by mithramycin.